# translation initiation factor 2 subunit 3
KEGG ortholog K03242
Symbol: EIF2S3

Pathways:
- Integrated stress response (ISR) signaling pathway (map04156)

Diseases:
- MEHMO syndrome (H02195)

Functional classification:
- KEGG Orthology (KO) > Brite Hierarchies > Protein families: genetic information processing > Translation factors
- Translation factors > Eukaryotic type > Initiation factors > eIF-2

Genes in model organisms:
- Homo sapiens (human): EIF2S3, EIF2S3B
- Mus musculus (house mouse): Eif2s3x, Eif2s3y
- Drosophila melanogaster (fruit fly): eIF2gamma
- Caenorhabditis elegans (nematode): eif-2gamma
- Saccharomyces cerevisiae (budding yeast): GCD11
- Arabidopsis thaliana (thale cress): EIF2_GAMMA, AT2G18720
- Rattus norvegicus (rat): Eif2s3y, Eif2s3
- Danio rerio (zebrafish): eif2s3
- Schizosaccharomyces pombe (fission yeast): tif213
- Oryza sativa japonica (Japanese rice): 4351657, 4352748

Cross-references:
- COG: COG0050
- GO: 0003743

References:
- Singh CR et al. An eIF5/eIF2 complex antagonizes guanine nucleotide exchange by eIF2B during translation initiation. EMBO J 25:4537-46 (2006) doi:10.1038/sj.emboj.7601339
